Fructose and mannose metabolism in Streptomyces albus J1074
Subsystem of Salb-GEM, a genome-scale metabolic model of Streptomyces albus J1074. It holds 6 reactions and 6 genes.
The model file names no subsystems; reactions are grouped by the subsystem or pathway that their identifiers have in BiGG, VMH, KEGG or MetaCyc, so a group may be only a fragment of its pathway.

1. beta-D-Fructose 1,6-bisphosphate 1-phosphohydrolase (BFBP), EC 3.1.3.11
   beta-D-Fructose 1,6-bisphosphate + H2O → beta-D-Fructose 6-phosphate + Phosphate  (cytoplasm)
   Genes: XNR_4139
   Note: Included by getModelFromHomology

2. mannose-1-phosphate guanylyltransferase (MAN1PT), EC 2.7.7.13
   GTP + H+ + D-Mannose 1-phosphate ⇌ GDP-D-mannose + Diphosphate  (cytoplasm)
   Genes: XNR_1926 or XNR_5456
   Note: Included by getModelFromHomology

3. D-sorbitol dehydrogenase;L-sorbitol dehydrogenase (SBTD_D2), EC 1.1.1.14
   Nicotinamide adenine dinucleotide + D-Sorbitol ⇌ D-Fructose + H+ + Nicotinamide adenine dinucleotide - reduced  (cytoplasm)
   Genes: XNR_0972
   Note: Included by getModelFromHomology

4. D-fructose 1-phosphotransferase (KHK), EC 2.7.1.3
   ATP + D-Fructose → ADP + D-Fructose 1-phosphate + H+  (cytoplasm)
   Note: Included from gap-filling with RAVEN

5. D-Fructose 1-phosphate D-glyceraldehyde-3-phosphate-lyase (FBA2), EC 4.1.2.13
   D-Fructose 1-phosphate ⇌ Dihydroxyacetone phosphate + D-Glyceraldehyde  (cytoplasm)
   Genes: XNR_2411 or XNR_3195
   Note: Included by getModelFromHomology

6. L-rhamnose transport via proton symport (RMNt)
   H+ [extracellular] + L-Rhamnose [extracellular] → H+ [cytoplasm] + L-Rhamnose [cytoplasm]
   Note: Transport reactions without gene associations to test for growth in draft model